Relations of Homo sapiens VAC14 in Comparative Toxicogenomics Database, through Pathway Commons
Pathway Commons computed the links between genes from records about chemicals. Many just mean that two genes share a chemical or a treatment in the cited papers.

VAC14 has its expression controlled by FGF2 [PMID 37664457]; INS [PMID 28628672].
VAC14 is affected by (+)-catechin [PMID 24763279]; 3-isobutyl-1-methyl-7H-xanthine [PMID 28628672]; 4,4'-sulfonyldiphenol [PMID 34186270]; Aflatoxin B2 alpha [PMID 30157460]; Arsenic [PMID 25304211]; Bisphenol B [PMID 34186270]; FR900359 [PMID 37730182]; aflatoxin B1 [PMID 30157460]; benzo[a]pyrene [PMID 20064835, 26238291]; benzo[a]pyrene diol epoxide I [PMID 26238291]; benzo[e]pyrene [PMID 30157460]; bisphenol A [PMID 28628672, 29275510, 34186270]; bisphenol F [PMID 34186270]; cadmium atom [PMID 35301059]; cobalt dichloride [PMID 19320972]; copper(II) sulfate [PMID 19549813]; cylindrospermopsin [PMID 24921660]; dexamethasone [PMID 28628672]; dicrotophos [PMID 28302478]; doxorubicin [PMID 29803840]; gold molecular entity [PMID 34973136]; hydrogen peroxide [PMID 20044591]; indometacin [PMID 28628672]; ivermectin [PMID 32959892]; methapyrilene [PMID 30157460].
VAC14 is affected by silicon dioxide [PMID 25895662]; temozolomide [PMID 31758290]; valproic acid [PMID 29154799].